p53 promotes apoptosis and inhibits autophagy
Role of Autophagy and Apoptosis in Non-Small-Cell Lung Cancer. Guangbo Liu, et al. Int J Mol Sci. 2017 Feb;18(2):367. PMC5343902, F1

p53 promotes apoptosis and inhibits autophagy. Nuclear p53 induces autophagy and the transcription of multiple apoptotic genes that function in both extrinsic and intrinsic apoptosis pathway. Cytoplasmic pools of p53 directly or indirectly trigger MOMP and lead to apoptosis. In addition, cytoplasmic p53 inhibits autophagy by FIP200 or the AMPK/mTOR pathway.
